Relations between molecules in a Homo sapiens pathway from HumanCyc.
The pairs below are inferred automatically from reactions and complexes. Any citations are for those, not for the pair itself.

Each of magnesium(2+), iron(2+), copper(2+) affects PNMT [PMID 5412063, 11900856, 13863458].
ADH1B catalyses a step that precedes the step catalysed by ALDH3A2 [PMID 2296157, 3161078, 6487654, 9823300, 11762128, 12071861 and 4 more].
ADH4 catalyses a step that precedes the step catalysed by COMT [PMID 3466164].
ADH6 catalyses a step that precedes the step catalysed by ALDH3A2 [PMID 2296157, 6487654, 9823300, 11762128, 12071861, 12592711 and 2 more]; COMT.
ALDH2 catalyses a step that precedes the step catalysed by COMT, TOMT [PMID 3526948].
ALDH3A2 catalyses a step that precedes the step catalysed by COMT, TOMT.
COMT catalyses a step that precedes the step catalysed by ADH1B [PMID 3161078]; ADH6; MAOA [PMID 1847521, 3996536, 4398930, 7057187, 8515683, 8920635 and 8 more]; MAOB [PMID 1847521, 3996536, 8920635, 9653080, 10867119, 15035803 and 1 more].
MAOA catalyses a step that precedes the step catalysed by ADH4, ADH6 [PMID 3466164, 8920635, 9653080, 11812236, 15035803]; ALDH2 [PMID 3526948, 4156831, 8605195, 10631996, 11134050, 11812236]; ALDH3A2 [PMID 3996536, 4156831, 8920635, 9653080, 9884322, 9924972 and 5 more].
MAOB catalyses a step that precedes the step catalysed by ALDH3A2 [PMID 3996536, 4156831, 8920635, 9653080, 9884322, 9924972 and 5 more].
PNMT catalyses a step that precedes the step catalysed by COMT [PMID 11900856, 13863458, 17880176]; TOMT [PMID 11900856, 13863458].
TOMT catalyses a step that precedes the step catalysed by MAOA [PMID 3996536, 4398930, 7057187, 8515683, 10581325, 18794526 and 2 more]; MAOB [PMID 3996536].
3-Methoxy-4-hydroxyphenylethyleneglycol is consumed under control of ADH1B [PMID 3161078]; ADH6.
(R)-3,4-dihydroxymandelaldehyde is consumed under control of ADH4 [PMID 3466164]; ADH6, ALDH3A2; ALDH2 [PMID 3526948].
(2R)-2-(3,4-dihydroxyphenyl)-2-hydroxyacetate is consumed under control of COMT, TOMT.
(R)-3,4-dihydroxyphenylethyleneglycol is consumed under control of COMT.
Each of L-normetanephrinium, L-metanephrinium is consumed under control of MAOA, MAOB [PMID 3996536].
3-methoxy-4-hydroxyphenylglycolaldehyde is consumed under control of ALDH3A2.
S-adenosyl-L-methionine zwitterion is consumed under control of COMT [PMID 6693904, 7057187, 7082642, 7703232, 8968737, 10581325 and 5 more]; PNMT [PMID 3372503, 11900856, 13863458]; TOMT [PMID 7057187, 10581325, 18794526, 18953341, 20976142].
(R)-adrenaline(1+) is consumed under control of COMT [PMID 17880176]; TOMT.
(R)-noradrenaline(1+) is consumed under control of COMT [PMID 17880176]; MAOA [PMID 8211186, 11812236]; PNMT [PMID 3372503, 11900856, 13863458]; TOMT.
3-Methoxy-4-hydroxyphenylethyleneglycol is used to produce 3-methoxy-4-hydroxyphenylglycolaldehyde.
(R)-3,4-dihydroxymandelaldehyde is used to produce (2R)-2-(3,4-dihydroxyphenyl)-2-hydroxyacetate, (R)-3,4-dihydroxyphenylethyleneglycol.
(2R)-2-(3,4-dihydroxyphenyl)-2-hydroxyacetate is used to produce S-adenosyl-L-homocysteine zwitterion, vanillylmandelate.
(R)-3,4-dihydroxyphenylethyleneglycol is used to produce 3-Methoxy-4-hydroxyphenylethyleneglycol, S-adenosyl-L-homocysteine zwitterion.
L-normetanephrinium is used to produce 3-methoxy-4-hydroxyphenylglycolaldehyde, ammonium, hydrogen peroxide.
L-metanephrinium is used to produce 3-methoxy-4-hydroxyphenylglycolaldehyde, hydrogen peroxide, methylammonium.
3-methoxy-4-hydroxyphenylglycolaldehyde is used to produce vanillylmandelate [PMID 17379813, 18621017].
S-adenosyl-L-methionine zwitterion is used to produce 3-Methoxy-4-hydroxyphenylethyleneglycol, L-metanephrinium, L-normetanephrinium, vanillylmandelate; S-adenosyl-L-homocysteine zwitterion [PMID 14705, 657528, 1508200, 1556110, 2585022, 2758725 and 350 more]; (R)-adrenaline(1+) [PMID 3372503].
(R)-adrenaline(1+) is used to produce (R)-3,4-dihydroxymandelaldehyde, L-metanephrinium, S-adenosyl-L-homocysteine zwitterion, hydrogen peroxide, methylammonium.
(R)-noradrenaline(1+) is used to produce hydrogen peroxide [PMID 8211186]; (R)-3,4-dihydroxymandelaldehyde, L-normetanephrinium, ammonium; (R)-adrenaline(1+), S-adenosyl-L-homocysteine zwitterion [PMID 3372503].
ADH1B controls production of 3-methoxy-4-hydroxyphenylglycolaldehyde [PMID 3161078].
ADH4 controls production of (R)-3,4-dihydroxyphenylethyleneglycol [PMID 3466164].
ADH6 controls production of (R)-3,4-dihydroxyphenylethyleneglycol, 3-methoxy-4-hydroxyphenylglycolaldehyde.
ALDH2 controls production of (2R)-2-(3,4-dihydroxyphenyl)-2-hydroxyacetate [PMID 3526948].
ALDH3A2 controls production of (2R)-2-(3,4-dihydroxyphenyl)-2-hydroxyacetate, vanillylmandelate.
COMT controls production of 3-Methoxy-4-hydroxyphenylethyleneglycol, vanillylmandelate; L-metanephrinium, L-normetanephrinium [PMID 17880176]; S-adenosyl-L-homocysteine zwitterion [PMID 6693904, 7057187, 7082642, 7703232, 8968737, 10581325 and 4 more].
MAOA controls production of hydrogen peroxide [PMID 2764901, 3996536, 4156831, 4398930, 6408492, 8211186 and 12 more]; (R)-3,4-dihydroxymandelaldehyde [PMID 11812236]; 3-methoxy-4-hydroxyphenylglycolaldehyde, methylammonium [PMID 3996536, 8920635, 9653080, 15035803]; ammonium [PMID 2764901, 3996536, 4156831, 6408492, 8255365, 8920635 and 9 more].
MAOB controls production of hydrogen peroxide [PMID 3996536, 4016087, 4156831, 6788990, 8255365, 8920635 and 9 more]; 3-methoxy-4-hydroxyphenylglycolaldehyde, methylammonium [PMID 3996536, 8920635, 9653080, 15035803]; ammonium [PMID 3996536, 4156831, 8255365, 8920635, 9653080, 9924972 and 7 more].
PNMT controls production of (R)-adrenaline(1+), S-adenosyl-L-homocysteine zwitterion [PMID 3372503, 11900856, 13863458].
TOMT controls production of L-metanephrinium, L-normetanephrinium, vanillylmandelate; S-adenosyl-L-homocysteine zwitterion [PMID 7057187, 10581325, 18794526, 18953341, 20976142].
Each of (2R)-2-(3,4-dihydroxyphenyl)-2-hydroxyacetate, (R)-3,4-dihydroxyphenylethyleneglycol reacts with S-adenosyl-L-methionine zwitterion.
S-adenosyl-L-methionine zwitterion reacts with (R)-adrenaline(1+); (R)-noradrenaline(1+) [PMID 3372503].

Genes (10): ADH1B, ADH4, ADH6, ALDH2, ALDH3A2, COMT, MAOA, MAOB, PNMT, TOMT
Small molecules (18): (2R)-2-(3,4-dihydroxyphenyl)-2-hydroxyacetate; (R)-3,4-dihydroxymandelaldehyde; (R)-3,4-dihydroxyphenylethyleneglycol; (R)-adrenaline(1+); (R)-noradrenaline(1+); 3-Methoxy-4-hydroxyphenylethyleneglycol; 3-methoxy-4-hydroxyphenylglycolaldehyde; L-metanephrinium; L-normetanephrinium; S-adenosyl-L-homocysteine zwitterion; S-adenosyl-L-methionine zwitterion; ammonium; copper(2+); hydrogen peroxide; iron(2+); magnesium(2+); methylammonium; vanillylmandelate

Pathway: noradrenaline and adrenaline degradation